Leptin in OB EVs modulates migration, invasion, clonogenicity, and metabolism of MDA-MB-231 cells
Targeting the leptin receptor promotes MDA-MB-231 cells’ metabolic reprogramming and malignancy: the role of extracellular vesicles derived from obese adipose tissue. Carol Costa Encarnação, et al. Front Oncol. 2025;15(NA). PMC12141216, F8

Leptin in OB EVs modulates migration, invasion, clonogenicity, and metabolism of MDA-MB-231 cells. (A) Leptin within OB EVs interacts with its receptor (Ob-R) on MDA-MB-231 cells, initiating a cascade of cellular events that significantly enhance cell migration in a fatty acid oxidation (FAO)-dependent manner, likely through activation of the AKT signaling pathway. This interaction also promotes clonogenicity and activates STAT3, a key regulator of oncogenic processes, while increasing the invasive potential of the cells, likely through elevated MMP-9 activity. MMP-9, which is upregulated in EVs released by MDA-MB-231 cells, may be driven by STAT3 activation, further enhancing cancer cell aggressiveness. Additionally, leptin in OB EVs alters mitochondrial dynamics by increasing DNM1-L and OPA-1, redistributing mitochondria toward membrane protrusions, and preventing early apoptosis. (B) In addition to its impact on cell motility and survival, leptin in OB EVs induces metabolic shifts in MDA-MB-231 cells. These changes include enhanced G6PDH activity in the pentose phosphate pathway, reduced lactate accumulation, and decreased PK activity. 6PGL, 6-Phosphogluconolactone; AT, adipose tissue; G6P, glucose-6-phosphate; G6PDH, glucose-6-phosphate-dehydrogenase; SHLA, human super leptin antagonist; MDA-MB-231 EVs, extracellular vesicles derived from MDA-MB-231 cells; MMP-9, matrix metalloproteinase 9; OB EVs, extracellular vesicles derived from obese adipose tissue; Ob-R, leptin receptor; PEP, phosphoenolpyruvate; PK, pyruvate kinase
